Diagram illustrating the proposed pathway by which TLR4/caspase-8/inflammasome up-regulation induces the processing of IL-1B and promotes the inflammatory response in acute glaucoma
Caspase-8 promotes NLRP1/NLRP3 inflammasome activation and IL-1β production in acute glaucoma. Wei Chi, et al. Proc Natl Acad Sci U S A. 2014 Jul 29;111(30):11181-11186. PMC4121847, F6

Diagram illustrating the proposed pathway by which TLR4/caspase-8/inflammasome up-regulation induces the processing of IL-1β and promotes the inflammatory response in acute glaucoma.

Automatic matches of the figure's words to Homo sapiens gene names (unchecked): NLRP3, NLRP1, IL16
